Caption: Polyamine biosynthetic synthesis pathway spanning E. coli and E. faecalis.AdiC: arginine–agmatine antiporter; ADC: arginine decarboxylase; AUH: agmatine ureohydrolase; AguD: agmatine–putrescine antiporter; AIH: agmatine iminohydrolase; PCT: putrescine carbamoyltransferase.
Paper: The importance of genetic research on the dominant species of human intestinal indigenous microbiota. Shin KURIHARA. Biosci Microbiota Food Health. 2021;40(1):19-26. PMC7817506, F4
Pathway figure: Polyamine biosynthetic synthesis pathway spanning E
